6-oxoprostaglandin F1alpha (Homo sapiens): relations recorded in Recon X
These relations were computed from reaction records, so a cited paper may support only one of the underlying steps.

6-oxoprostaglandin F1alpha is produced from prostaglandin I2(1-) [PMID 10534257].
6-oxoprostaglandin F1alpha is used to produce prostaglandin I2(1-) [PMID 10534257].